L-glutamate metabolism: steps and enzymes across species

Class: Amino-acid metabolism. Curated in 1 organisms.

Members:
- Glutamine synthetase 1, mitochondrial (EC 6.3.1.2), 1 protein: L-glutamate + NH4(+) + ATP = L-glutamine + ADP + phosphate + H(+)
- Glutamine synthetase 2, cytoplasmic (EC 6.3.1.2), 1 protein: L-glutamate + NH4(+) + ATP = L-glutamine + ADP + phosphate + H(+)
